Coenzyme F430 synthesis in Methanothermobacter marburgensis str. Marburg
Subsystem of Casini2022 - Methanothermobacter marburgensis Marburg (BioModels MODEL2211290003), a genome-scale metabolic model of Methanothermobacter marburgensis str. Marburg. It holds 4 reactions and 5 genes.

1. CfbA: Sirohydrochlorin cobalt chelatase (Ni-sirohydrochlorin synthesis), EC 4.99.1.11
   Sirohydrochlorin + Nickel ion, Ni2+_c ⇌ 2 Intracellular proton, H+_c + Ni-sirohydrochlorin  (cytosol)
   Genes: ISG34_08800

2. CfbDC: Ni-sirohydrochlorin a,c-diamide reductive cyclo-ligase (ADP-forming), EC 6.3.3.7
   ATP + Ni-sirohydrochlorin a,c-diamide + H2O + 3 NADH + 4 Intracellular proton, H+_c → 15,17-seco-F430-17-acid + ADP + Phosphate + 3 NAD+  (cytosol)
   Genes: ISG34_00520 and ISG34_05060

3. CfbE: coenzyme F430 synthase, EC 6.4.1.9
   15,17-seco-F430-17-acid + ATP → Coenzyme F430 (oxidized) + ADP + Phosphate  (cytosol)
   Genes: ISG34_06240

4. CfbB: Cobyrinic acid a,c-diamide synthase, EC 6.3.5.12
   2 ATP + Ni-sirohydrochlorin + 2 L-Glutamine + 2 H2O → 2 ADP + 2 L-Glutamate + 2 Intracellular proton, H+_c + 2 Phosphate + Ni-sirohydrochlorin a,c-diamide  (cytosol)
   Genes: ISG34_00230

Genes: ISG34_08800, ISG34_00230, ISG34_00520, ISG34_05060, ISG34_06240